# thioperamide
Type: synthetic organic

Targets:
H3 receptor [Hrh3] (antagonist; pKi 7.7-8.8; rat; PMID 12606603, 15294456, 10869375, 11714875, 11162480, 11090094, 12393057)
H3 receptor [HRH3] (antagonist, selective; pKi 7.1-7.7; human; Selective for H3/H4 compared to H1 and H3.; PMID 12606603, 15294456, 10869375, 11284713, 11714875, 11090094, 12393057)
H3 receptor [Hrh3] (antagonist; pKi 8.6-8.8; mouse; PMID 15341517)
H4 receptor [Hrh4] (antagonist; pKi 7.6; mouse; PMID 11561071)
H4 receptor [Hrh4] (antagonist; pKi 7.6; rat; PMID 11561071)
H4 receptor [HRH4] (antagonist, selective; pKi 6.3-7.6; human; Selective for H3/H4 compared to H1 and H3.; PMID 12606603, 15294456, 11179434, 11561071, 11181941, 11179436)